Relations of Homo sapiens SPAG16-DT in Comparative Toxicogenomics Database, through Pathway Commons

SPAG16-DT is affected by 4,4'-sulfonyldiphenol [PMID 31601247]; fulvestrant [PMID 31601247].